RHEA:33043: (+)-camphor 6-exo-hydroxylase

Enzyme classification: EC 1.14.13.161, (+)-camphor 6-exo-hydroxylase
Equation: (1R,4R)-camphor + NADPH + O2 + H(+) = (+)-6-exo-hydroxycamphor + NADP(+) + H2O
Participants:
- (1R,4R)-camphor [(R)-camphor]: CHEBI:15396; formula C10H16O, charge 0; SMILES CC1(C)[C@@H]2CC[C@@]1(C)C(=O)C2
- NADPH [NADPH(4−)]: CHEBI:57783; formula C21H26N7O17P3, charge -4; SMILES NC(=O)C1=CN([C@@H]2O[C@H](COP(=O)([O-])OP(=O)([O-])OC[C@H]3O[C@@H](n4cnc5c(N)ncnc54)[C@H](OP(=O)([O-])[O-])[C@@H]3O)[C@@H](O)[C@H]2O)C=CC1
- O2 [dioxygen]: CHEBI:15379; formula O2, charge 0; SMILES O=O
- H(+) [hydron]: CHEBI:15378; formula H, charge 1; SMILES [H+]
- (+)-6-exo-hydroxycamphor: CHEBI:64786; formula C10H16O2, charge 0; SMILES CC1(C)[C@H]2CC(=O)[C@]1(C)[C@@H](O)C2
- NADP(+) [NADP(3−)]: CHEBI:58349; formula C21H25N7O17P3, charge -3; SMILES NC(=O)c1ccc[n+]([C@@H]2O[C@H](COP(=O)([O-])OP(=O)([O-])OC[C@H]3O[C@@H](n4cnc5c(N)ncnc54)[C@H](OP(=O)([O-])[O-])[C@@H]3O)[C@@H](O)[C@H]2O)c1
- H2O [water]: CHEBI:15377; formula H2O, charge 0; SMILES O
Reaction SMILES (left to right): CC1(C)[C@@H]2CC[C@@]1(C)C(=O)C2.NC(=O)C1=CN([C@@H]2O[C@H](COP(=O)([O-])OP(=O)([O-])OC[C@H]3O[C@@H](N4C=NC5=C4N=CN=C5N)[C@H](OP(=O)([O-])[O-])[C@@H]3O)[C@@H](O)[C@H]2O)C=CC1.O=O.[H+]>>CC1(C)[C@H]2CC(=O)[C@]1(C)[C@@H](O)C2.NC(=O)C1=CC=C[N+]([C@@H]2O[C@H](COP(=O)([O-])OP(=O)([O-])OC[C@H]3O[C@@H](N4C=NC5=C4N=CN=C5N)[C@H](OP(=O)([O-])[O-])[C@@H]3O)[C@@H](O)[C@H]2O)=C1.[H]O[H]
Status: approved, chemically balanced.
Cross-references: MetaCyc RXN-13324; KEGG R10045

Literature: PMID:12231778, PMID:1550356
